Class: enzyme

Ligands:
compound 7 [PMID: 21334791] (inhibitor, inhibition; pIC50 6.4; unknown; PMID 21334791)
neorauflavane (inhibitor, inhibition; pIC50 7.5; human; PMID 26706112)

Target: tyrosinase
Family: Oxidoreductases
Genes: human TYR; mouse Tyr; rat Tyr